Pathway: glycolate biosynthesis
Organism: Salmonella paratyphi A (strain ATCC 9150 / SARB42)

Class: Organic acid metabolism

Sub-pathway: glycolate from 2-phosphoglycolate
Step 1 of 1: Phosphoglycolate phosphatase, gene SPA3347, UniProt Q5PLX6, EC 3.1.3.18
  2-phosphoglycolate + H2O = glycolate + phosphate [RHEA:14369]
  Cofactors: Mg(2+), chloride
  Evidence for the pathway: by sequence model
